Organism: Homo sapiens
Location: Nucleus; Chromosome
General function: Involved in DNA binding
Specific function: Core component of nucleosome. Nucleosomes wrap and compact DNA into chromatin, limiting DNA accessibility to the cellular machineries which require DNA as a template. Histones thereby play a central role in transcription regulation, DNA repair, DNA replication and chromosomal stability. DNA accessibility is regulated via a complex set of post-translational modifications of histones, also called histone code, and nucleosome remodeling
Domains: Histone (PF00125)

## Associated metabolites
Calcium

## Gene Ontology
Component: membrane-bounded organelle; protein-dna complex; nucleosome; nucleus; intracellular membrane-bounded organelle; organelle; macromolecular complex
Function: binding; nucleic acid binding; dna binding
Process: chromatin organization; chromosome organization; organelle organization; nucleosome assembly; cellular component organization at cellular level; nucleosome organization; cellular process

## References
PMID 14574404, PMID 15489334, PMID 19203578, PMID 15010469, PMID 18001824, PMID 18001825, PMID 19203579, PMID 12408966, PMID 15078818, PMID 15386022, PMID 15823041, PMID 16359901, PMID 16702407, PMID 16457589, PMID 16319397, PMID 9439656, PMID 10064132, PMID 1768865, PMID 8179821, PMID 7410338, PMID 11709551

Protein: Histone H2A type 1 (gene HIST1H2AG, UniProt P0C0S8, HMDBP07725, locus 6p22.1); also called H2A.1, Histone H2A/p